Multiple pathways inducing the switch from mitosis to the endo-cycle
At the crossroads of differentiation and proliferation: Precise control of cell-cycle changes by multiple signaling pathways in Drosophila follicle cells. Stephen Klusza, et al. Bioessays. ;33(2):124-134. PMC3891805, F4

A model of multiple pathways inducing the switch from mitosis to the endo-cycle. This transition is initiated by binding of Delta to Notch, which promotes intracellular cleavage of Notch and binding to Su(H) for transcription of downstream targets. Although expression of JNK components ceases after the switch to the endocycle, the persistent expression of Ttk69 implies that the presence of Ttk69 is required to facilitate the switch, whereas JNK signaling actively promotes mitosis through regulation of the cell cycle. Notch activation upregulates Hindsight expression, which then downregulates Cut expression in the presence of Polycomb group members Psc and Su(z)2, as well as Stg (whether Hnt downregulates Dap after Notch activation is unknown). Loss of Cut expression relieves repression of Fzr, which degrades mitotic cyclins and promotes the endocycle in the midst of String and Dacapo expression by Notch. Ago degrades Cyclin E in the mitotic and endocycle phases but is dispensable during mitosis; after downregulation of Dacapo by Notch, Ago is required to maintain CycE levels during the endocycle oscillations. In addition, an unknown sensing pathway (X) activates Tor expression to modulate the switch to the endocycle; activation of dAkt by the Insulin Receptor pathway also upregulates Tor to promote endoreplication and follicle-cell growth. Connections implied by research data but lacking direct evidence are denoted by dotted lines.

Text mining of the figure suggests these Drosophila melanogaster genes: InR, tor, mTor, fzr, Psc, Su(z)2, ago
